Category: Peroxisome
Organism: Homo sapiens
Source: UniProt keyword, keyword

Members (110):
ABCD1, ABCD2, ABCD3, ACAA1, ACAD11, ACBD5, ACOT4, ACOT6, ACOT8, ACOX1, ACOX2, ACOX3, ACSL1, ACSL3, ACSL4, ACSL6, AGPS, AGXT, AMACR, ATAD1, ATM, BAAT, CAT, CD33, CRAT, CROT, DAO, DDO, DECR2, DEPP1, DHRS4, DNM1L, ECH1, ECI2, EHHADH, EPHX2, FAR1, FAR2, FIS1, FNDC5, GNPAT, GSTK1, HACL1, HAO1, HAO2, HMGCL, HMGCR, HSD17B4, HSDL2, IDH1
IDI1, IDI2, KCNIP4, LACC1, LONP2, MARCHF5, MARF1, MAVS, MFF, MLYCD, MPV17L, MTARC2, MUL1, MVK, NUDT12, NUDT19, NUDT7, PAOX, PECR, PEX1, PEX10, PEX11A, PEX11B, PEX11G, PEX12, PEX13, PEX14, PEX16, PEX19, PEX2, PEX26, PEX3, PEX39, PEX5, PEX6, PEX7, PHYH, PIPOX, PJVK, PLAAT3, PNPLA8, PRDX5, PTGR3, PXMP2, PXMP4, PXT1, RIDA, SCP2, SERHL2, SLC25A17
SLC27A2, SYT7, SZT2, TMEM135, TMEM35A, TRIM37, TYSND1, URAD, VWA8, XDH